Candidate Homo sapiens genes, from OCR of the figure and alias matching: PHF5A, YTHDF2, CEP170, ADCY7, GEM, GJA1, MRPS6, DHRS3, GAS7, PFKFB2, CYFIP2, HK2, PFKFB3, ST6GAL1, WDR26, TCEAL8, UGDH, GRWD1, GRB2, MYO1C, PPIF, ACAP1, UCK2, ATAD3A, HIBCH, UGP2

Caption: Ingenuity pathway analysis of differences between LPS and LPS + SMD (300mg/kg) with regard to reproductive hormones. Pink to red indicates upregulation by SMD, and green indicates downregulation by SMD. The connecting lines indicate functional relationships between the indicated proteins. The central molecule in this pathway is luteinizing hormone (LH), which directly affects follicle-stimulating hormone (FSH). It should be noted that the microarray results were obtained using female mice. Abbreviations: LPS, lipopolysaccharide; SMD, sodium methyldithiocarbamate.
Paper: Sodium Methyldithiocarbamate Exerts Broad Inhibition of Cellular Signaling and Expression of Effector Molecules of Inflammation. Xiaomin Deng, et al. Toxicol Sci. 2013 Dec;136(2):430-442. PMC3858190, FIG. 9
Pathway figure: Ingenuity pathway analysis of differences between LPS and LPS + SMD (300mg/kg) with regard to reproductive hormones
